Mercury
Drosophila melanogaster, Comparative Toxicogenomics Database, MeSH D008628

Mercury results in decreased cleavage of protein:
- app, N (PMID 21415381)

Mercury results in increased expression of mRNA:
- Ctr1B (PMID 19040355)
- MtnA (PMID 17290228)

Mercury results in decreased activity of protein:
- Bace (PMID 21415381)

Mercury results in increased activity of promoter:
- MtnE (PMID 21870250)

Interactions in context:
- Mercury inhibits the reaction [BACE protein results in increased cleavage of APP protein] (PMID 21415381)
- Mercury inhibits the reaction [BACE protein results in increased cleavage of N protein] (PMID 21415381)
- Copper inhibits the reaction [CTR1B protein mutant form results in increased susceptibility to Mercury] (PMID 19040355)
- CTR1B protein affects the susceptibility to Mercury (PMID 19040355)
- CTR1B protein mutant form results in increased susceptibility to Mercury (PMID 19040355)

Effects on cell and tissue processes:
- Mercury affects developmental process (PMID 24170977)
